Possible Homo sapiens genes, matched automatically to the figure's text: MYC, DAO, RBX1

Caption: Proposed model. In mock rice plants (Oryza sativa), OsCSN5A removes the RUB1 from OsCUL1, regulating the activity of the SCF complex, leading to the ubiquitination and 26S proteasome degradation of OsJAZs, releasing the specific OsMYCs. Genes of the JA signaling pathway are then adequately regulated by corresponding MYC transcription factors, promoting normal rice growth. Under RBSDV infection condition, P5‐1 binds to OsCSN5A, compromising the activity of OsCSN5A over OsCUL1, and blocking OsJAZ degradation via ubiquitination and the 26S proteasome. The stabilized OsJAZs bind to corresponding MYCs, inhibiting down‐stream gene expression in the JA response signaling pathway and promoting RBSDV infection.
Paper: Rice black‐streaked dwarf virus‐encoded P5‐1 regulates the ubiquitination activity of SCF E3 ligases and inhibits jasmonate signaling to benefit its infection in rice. Long He, et al. New Phytol. 2020 Jan;225(2):896-912. PMC6972624, F10
Pathway figure: Proposed model
